VAMP2, vesicle-associated membrane protein 2 (synaptobrevin 2) (Macaca mulatta)
============================================================

Lipid-related gene in the LIPID MAPS Proteome Database (LMP014998). Gene ID 574134. UniProt Q9N0Y0.

Synonyms: SYB2; VAMP-2;
Alternate names: vesicle-associated membrane protein 2; synaptobrevin-2;
Map Location: chromosome:16
Function: Involved in the targeting and/or fusion of transport vesicles to their target membrane.
Similarity: Belongs to the synaptobrevin family.
Similarity: Contains 1 v-SNARE coiled-coil homology domain.
Subcellular Location: Cytoplasmic vesicle, secretory vesicle, synaptic vesicle membrane ; Single-pass type IV membrane protein Cell junction, synapse, synaptosome Note=Neuronal synaptic vesicles.
Subunit: Part of the SNARE core complex containing SNAP25, VAMP2 and STX1A. This complex binds to CPLX1. Interacts with STX4 and BVES. Interacts with VAPA and VAPB (By similarity).
KEGG pathways: Insulin secretion; Salivary secretion; SNARE interactions in vesicular transport; Synaptic vesicle cycle; Vasopressin-regulated water reabsorption
GO function: phospholipid binding (IEA)
GO process: calcium ion-dependent exocytosis (IEA); cellular response to insulin stimulus (IEA); Golgi to plasma membrane protein transport (IEA); long-term synaptic potentiation (IEA); membrane fusion (IEA); positive regulation of intracellular protein transport (IEA); regulation of exocytosis (IEA); synaptic vesicle exocytosis (IEA)
GO component: cell junction (IEA); integral component of membrane (IEA); neuron projection (IEA); perinuclear region of cytoplasm (IEA); plasma membrane (IEA); SNARE complex (ISS); synaptic vesicle membrane (IEA); synaptobrevin 2-SNAP-25-syntaxin-1a complex (IEA); trans-Golgi network (IEA); zymogen granule membrane (IEA)
Domains: Synaptobrevin; Synaptobrevin/Vesicle-associated membrane protein